Organism: Oceanobacillus iheyensis (strain DSM 14371 / CIP 107618 / JCM 11309 / KCTC 3954 / HTE831)

Sub-pathway: D-glyceraldehyde 3-phosphate and acetaldehyde from 2-deoxy-alpha-D-ribose 1-phosphate
Step 1 of 2: Phosphopentomutase, gene deoB (OB1846), UniProt Q8EQ67, EC 5.4.2.7
  2-deoxy-alpha-D-ribose 1-phosphate = 2-deoxy-D-ribose 5-phosphate [RHEA:27658]
  alpha-D-ribose 1-phosphate = D-ribose 5-phosphate [RHEA:18793]
  Cofactors: Mn(2+)
  Location: Cytoplasm
  Function: Isomerase that catalyzes the conversion of deoxy-ribose 1-phosphate (dRib-1-P) and ribose 1-phosphate (Rib-1-P) to deoxy-ribose 5-phosphate (dRib-5-P) and ribose 5-phosphate (Rib-5-P), respectively.
  Evidence for the pathway: by sequence model
Step 2 of 2: Deoxyribose-phosphate aldolase 1, gene deoC1 (OB1963), UniProt Q8EPW8, EC 4.1.2.4
  2-deoxy-D-ribose 5-phosphate = D-glyceraldehyde 3-phosphate + acetaldehyde [RHEA:12821]
  Location: Cytoplasm
  Function: Catalyzes a reversible aldol reaction between acetaldehyde and D-glyceraldehyde 3-phosphate to generate 2-deoxy-D-ribose 5-phosphate.
  Evidence for the pathway: by sequence model
Step 2 of 2: Deoxyribose-phosphate aldolase 2, gene deoC2 (OB2751), UniProt Q8EMT9, EC 4.1.2.4
  2-deoxy-D-ribose 5-phosphate = D-glyceraldehyde 3-phosphate + acetaldehyde [RHEA:12821]
  Location: Cytoplasm
  Evidence for the pathway: by sequence model

Pathway: 2-deoxy-D-ribose 1-phosphate degradation (carbohydrate degradation) in Oceanobacillus iheyensis (strain DSM 14371 / CIP 107618 / JCM 11309 / KCTC 3954 / HTE831).
